A compound

## Reactions
  UDP-alpha-D-galactose + this compound <=> UDP + beta-D-Galactosyl-1,4-N-acetyl-beta-D-glucosaminylglycopeptide (R04495, EC 2.4.1.38)

Name of this compound: N-Acetyl-beta-D-glucosaminyl-glycopeptide
KEGG compound C04502
